MNXR185265: reaction in the MetaNetX namespace

Reaction: S-adenosyl-L-homocysteine (MNXM1102167) + H(+) (MNXM1) + Phenolphthiocerols (MNXM744329) = S-adenosyl-L-methionine (MNXM1363767) + Phenolphthiotriol (MNXM744328)
Mass and charge balanced.
EC numbers: 2.1.1.M12

The same reaction in each source database:
- ModelSEED rxn43610: S-Adenosyl-L-methionine + Phenolphthiotriol = S-Adenosyl-homocysteine + H+ + Phenolphthiocerols
